Equation: a 1-O-alkyl-2-acyl-sn-glycero-3-phosphocholine + H2O = a 1-O-alkyl-sn-glycero-3-phosphocholine + a fatty acid + H(+)
Left side:
- a 1-O-alkyl-2-acyl-sn-glycero-3-phosphocholine [2-acyl-1-alkyl-sn-glycero-3-phosphocholine]: CHEBI:36702; formula C9H18NO7PR2, charge 0; SMILES *C(=O)O[C@H](CO[1*])COP(=O)([O-])OCC[N+](C)(C)C
- H2O [water]: CHEBI:15377; formula H2O, charge 0; SMILES O
Right side:
- a 1-O-alkyl-sn-glycero-3-phosphocholine [1-alkyl-sn-glycero-3-phosphocholine]: CHEBI:30909; formula C8H19NO6PR, charge 0; SMILES *OC[C@@H](O)COP(=O)([O-])OCC[N+](C)(C)C
- a fatty acid [fatty acid anion]: CHEBI:28868; formula CO2R, charge -1; SMILES *C(=O)[O-]
- H(+) [hydron]: CHEBI:15378; formula H, charge 1; SMILES [H+]
Reaction SMILES (left to right): *C(=O)O[C@H](CO[1*])COP(=O)([O-])OCC[N+](C)(C)C.[H]O[H]>>*OC[C@@H](O)COP(=O)([O-])OCC[N+](C)(C)C.*C(=O)[O-].[H+]
Status: approved, chemically balanced.
General form of 4 reaction(s):
- 1-O-hexadecyl-2-(9Z)-octadecenoyl-sn-glycero-3-phosphocholine + H2O = 1-O-hexadecyl-sn-glycero-3-phosphocholine + (9Z)-octadecenoate + H(+) (RHEA:40915)
- 1-O-hexadecyl-2-(5Z,8Z,11Z,14Z)-eicosatetraenoyl-sn-glycero-3-phosphocholine + H2O = 1-O-hexadecyl-sn-glycero-3-phosphocholine + (5Z,8Z,11Z,14Z)-eicosatetraenoate + H(+) (RHEA:41067)
- 1-O-hexadecyl-2-propanoyl-sn-glycero-3-phosphocholine + H2O = 1-O-hexadecyl-sn-glycero-3-phosphocholine + propanoate + H(+) (RHEA:41688)
- 1-O-hexadecyl-2-butanoyl-sn-glycero-3-phosphocholine + H2O = 1-O-hexadecyl-sn-glycero-3-phosphocholine + butanoate + H(+) (RHEA:41692)

Enzymes curated in Swiss-Prot (25 proteins, 10 organisms):
- Bos taurus (Bovine): PLA2G4A (A4IFJ5; physiological direction left-to-right; by similarity); PAFAH2 (P79106; physiological direction left-to-right; experimental; PMID:7673213)
- Cricetulus griseus (Chinese hamster) (Cricetulus barabensis griseus): PLA2G6 (A0A3L7I2I8; physiological direction left-to-right; experimental; PMID:9079687)
- Homo sapiens (Human): PLA2G6 (O60733; physiological direction left-to-right; by similarity); PLA2G4A (P47712; physiological direction left-to-right; experimental; PMID:10358058, PMID:7794891); PLA2G4F (Q68DD2; physiological direction left-to-right; by similarity); PLB1 (Q6P1J6; physiological direction left-to-right; by similarity); PAFAH2 (Q99487; physiological direction left-to-right; by similarity); PLA2G4C (Q9UP65; physiological direction left-to-right; experimental; PMID:10358058, PMID:9705332)
- Mus musculus (Mouse): Pla2g4a (P47713; physiological direction left-to-right; by similarity); Pla2g6 (P97819; physiological direction left-to-right; by similarity); Plb1 (Q3TTY0; physiological direction left-to-right; by similarity); Pla2g4f (Q50L41; physiological direction left-to-right; experimental; PMID:17293613); Pla2g4c (Q64GA5; physiological direction left-to-right; by similarity); Pafah2 (Q8VDG7; physiological direction left-to-right; by similarity)
- Rattus norvegicus (Rat): Plb1 (O54728; physiological direction left-to-right; experimental; PMID:9442064); Pla2g4a (P50393; physiological direction left-to-right; by similarity); Pafah2 (P83006; physiological direction left-to-right; by similarity); Pla2g6 (P97570; physiological direction left-to-right; by similarity)
- Cavia porcellus (Guinea pig): PLB1 (O70320; physiological direction left-to-right; by similarity)
- Equus caballus (Horse): PLA2G4A (O77793; physiological direction left-to-right; by similarity)
- Monodelphis domestica (Gray short-tailed opossum): PLB1 (Q06HQ7; physiological direction left-to-right; by similarity)
- Oryctolagus cuniculus (Rabbit): PLB1 (Q05017; physiological direction left-to-right; by similarity); PLA2G4A (Q9TT38; physiological direction left-to-right; by similarity)
- Pongo abelii (Sumatran orangutan) (Pongo pygmaeus abelii): PLA2G4A (Q5R8A5; physiological direction left-to-right; by similarity)

Literature: PMID:9442064

Enzyme classification: EC 3.1.1.4, phospholipase A2
Cross-references: KEGG R07387
Rhea entry RHEA:36231.
